ugt5b2 (ZFIN:ZDB-GENE-100406-4)
GO-CAM causal activity model. Organism: Danio rerio.

Annotated activities:
- ugt5b2 has glucuronosyltransferase activity [direct assay: PMID 24728488]